# References for The Putative Cobalt Transporter (CbtAB) Family (TC 9.B.69)

Rodionov, D.A., A.G. Vitreschak, A.A. Mironov, and M.S. Gelfand. (2003). Comparative genomics of the vitamin B12 metabolism and regulation in prokaryotes. J. Biol. Chem. 278: 41148-41159.